L-fucose degradation I

Organisms with evidence: Escherichia coli K-12 substr. MG1655
Source: MetaCyc

Identifier: FUCCAT-PWY
Synonyms: L-fucose catabolism
Pathway class: L-Fucose Degradation
Part of: superpathway of fucose and rhamnose degradation
Linked pathways: (S)-lactaldehyde -> L-lactaldehyde degradation (anaerobic) -> L-lactaldehyde degradation (aerobic)
Expected taxonomic range: Bacteria
Key reactions: L-fucose isomerase

Summary:
Via reactions catalyzed by proteins encoded in linked operons comprising a regulon, the methylpentose, fucose, is taken into the cell and metabolized, enabling Escherichia coli to grow on it as a total source of carbon and energy. An isomerase and subsequent kinase convert fucose to fuculose-1-phosphate, which is cleaved by a specific aldolase into glycerone phosphate (an intermediate of glycolysis, which thereby enters central metabolism), and (S)-lactaldehyde.

The enzymes of this pathway can be used for degradation of D-arabinose to glycerone phosphate and glycolaldehyde; see D-arabinose degradation I. L-rhamnose, the other methylpentose that Escherichia coli can utilize, is metabolized by an analogous series of reactions (see L-rhamnose degradation I).

Two pathways can be used for degradation of L-lactaldehyde. Aerobically, it is converted via lactate to pyruvate, also an intermediate of glycolysis. Anaerobically, lactaldehyde reductase is induced which converts lactaldehyde into propane-1,2-diol. Escherichia coli excretes propane-1,2-diol into the medium.

An overview of fucose and rhamnose degradation is shown in the superpathway of fucose and rhamnose degradation.

Review: Mayer, C. and W. Boos, Hexose/Pentose and Hexitol/Pentitol Metabolism. EcoSal Module 3.4.1 [ECOSAL]

Reaction steps:
1. β-L-fucopyranose <=> α-L-fucopyranose (EC 5.1.3.29; RXN0-5298; spontaneous)
   enzyme: L-fucose mutarotase [Escherichia coli], encoded by fucU (b2804); located in cytosol
2. α-L-fucopyranose <=> L-fuculose (EC 5.3.1.25; FUCISOM-RXN)
   enzyme: L-fucose isomerase [Escherichia coli], encoded by fucI (b2802); cofactors: Mn2+; inhibited by Cd2+; located in cytosol
   enzyme: L-fucose isomerase, gene not recorded (protein L-fucose isomerase monomer); activated by Mn2+ (allosteric), Co2+ (allosteric); inhibited by Cd2+, galactitol, ribitol, L-arabinitol
   enzyme: L-fucose isomerase [Escherichia coli], encoded by fucI
3. L-fuculose + ATP => H+ + L-fuculose 1-phosphate + ADP (EC 2.7.1.51; FUCULOKIN-RXN)
   enzyme: L-fuculokinase [Escherichia coli], encoded by fucK (b2803); cofactors: Mg2+; located in cytosol
4. L-fuculose 1-phosphate => (S)-lactaldehyde + glycerone phosphate (EC 4.1.2.17; FUCPALDOL-RXN)
   enzyme: L-fuculose-1-phosphate aldolase [Methanocaldococcus jannaschii], encoded by MJ1418
   enzyme: L-fuculose-phosphate aldolase [Escherichia coli], encoded by fucA (b2800); cofactors: Zn2+; inhibited by phosphoglycolohydroxamate (competitive); located in cytosol

Genes (5): fucU, fucI, fucK, MJ1418, fucA
